TSSK6 (Homo sapiens): relations recorded in Comparative Toxicogenomics Database

TSSK6 is affected by N(alpha)-methyl-L-tryptophan [PMID 31054353]; acrylamide [PMID 32763439]; aristolochic acid A [PMID 33212167]; benzo[a]pyrene [PMID 27901495]; cadmium atom [PMID 24376830]; cisplatin [PMID 27392435]; clothianidin [PMID 31626844]; folic acid [PMID 21867686]; iron dichloride [PMID 35984750]; urethane [PMID 28818685]; valproic acid [PMID 29154799].